Possible Homo sapiens genes, matched automatically to the figure's text: ACE2, IL1B, IL33

Caption: The mechanism of cytokine storm caused by SARS-CoV-2. After human immune cells are infected with SARS-CoV-2, the immune system releases cytokines such as interferons, interleukins, and chemokines. Excessive cytokines bind to receptors on cell membranes and activate the JAK signaling pathway. The JAK signaling pathway activates the downstream STAT signaling pathway. STAT and phosphorylated STAT family members are combined with specific DNA elements in the nucleus after polymerization, and cytokine-related genes are activated. Eventually trigger a cytokine storm. JAK: Janus kinase, STAT: signal transducer and activator of transcription.
Paper: The effects of novel coronavirus (SARS-CoV-2) infection on cardiovascular diseases and cardiopulmonary injuries. Ni Li, et al. Stem Cell Res. 2021 Jan 12 ;51:102168-102168. PMC7801189, Fig. 2
Pathway figure: Mechanism of cytokine storm caused by SARS-CoV-2
